# Pik3r3, phosphoinositide-3-kinase, regulatory subunit 3 (gamma) (Rattus norvegicus)

Lipid-related gene in the LIPID MAPS Proteome Database (LMP012679). Gene ID 60664. UniProt Q63789.

Alternate names: phosphatidylinositol 3-kinase regulatory subunit gamma; p55PIK; ptdIns-3-kinase p85-gamma; PI3-kinase p85 subunit gamma; PI3-kinase subunit p55-gamma; PI3K regulatory subunit gamma; PI3-kinase regulatory subunit gamma; ptdIns-3-kinase regulatory subunit gamma; phosphatidylinositol 3-kinase p55 subunit; ptdIns-3-kinase regulatory subunit p55-gamma; phosphatidylinositol 3-kinase 55 kDa regulatory subunit gamma; phosphatidylinositol 3 kinase, regulatory subunit, polypeptide 3 (p55);
Map Location: 5q36
Summary: regulatory subunit of phosphatidylinositol 3-kinase, a mediator of various cellular signaling mechanisms; may mediate signaling in brain and muscle [RGD, Feb 2006]
Function: Binds to activated (phosphorylated) protein-tyrosine kinases through its SH2 domain and regulates their kinase activity. During insulin stimulation, it also binds to IRS-1.
Similarity: Belongs to the PI3K p85 subunit family
Similarity: Contains 2 SH2 domains. {ECO:0000255 PROSITE- ProRule:PRU00191}.
Subunit: Heterodimer of a regulatory subunit PIK3R3 and a p110 catalytic subunit (PIK3CA, PIK3CB or PIK3CD). Interacts with AXL (By similarity)
Tissue Specificity: Highest levels in brain and testis. Lower levels in adipose tissue, kidney, heart, lung and skeletal muscle. Barely detectable in liver and spleen.
KEGG pathways: Acute myeloid leukemia; Adrenergic signaling in cardiomyocytes; Aldosterone-regulated sodium reabsorption; Amoebiasis; AMPK signaling pathway; Apoptosis; Bacterial invasion of epithelial cells; B cell receptor signaling pathway; cAMP signaling pathway; Carbohydrate digestion and absorption; cGMP-PKG signaling pathway; Chagas disease (American trypanosomiasis); Chemokine signaling pathway; Cholinergic synapse; Chronic myeloid leukemia; Colorectal cancer; Endometrial cancer; Epstein-Barr virus infection; ErbB signaling pathway; Estrogen signaling pathway; Fc epsilon RI signaling pathway; Fc gamma R-mediated phagocytosis; Focal adhesion; FoxO signaling pathway; Glioma; Hepatitis B; Hepatitis C; HIF-1 signaling pathway; HTLV-I infection; Inflammatory mediator regulation of TRP channels; Influenza A; Insulin signaling pathway; Jak-STAT signaling pathway; Leukocyte transendothelial migration; Measles; Melanoma; mTOR signaling pathway; Natural killer cell mediated cytotoxicity; Neurotrophin signaling pathway; Non-alcoholic fatty liver disease (NAFLD); Non-small cell lung cancer; Osteoclast differentiation; Oxytocin signaling pathway; Pancreatic cancer; Pathways in cancer; Phosphatidylinositol signaling system; PI3K-Akt signaling pathway; Platelet activation; Progesterone-mediated oocyte maturation; Prolactin signaling pathway; Prostate cancer; Proteoglycans in cancer; Rap1 signaling pathway; Ras signaling pathway; Regulation of actin cytoskeleton; Renal cell carcinoma; Signaling pathways regulating pluripotency of stem cells; Small cell lung cancer; T cell receptor signaling pathway; Thyroid hormone signaling pathway; TNF signaling pathway; Toll-like receptor signaling pathway; Toxoplasmosis; Type II diabetes mellitus; VEGF signaling pathway; Viral carcinogenesis
Reactome pathways: Cytokine Signaling in Immune system; Immune System; Interleukin-7 signaling; Metabolism; Metabolism of lipids and lipoproteins; Phospholipid metabolism; PI Metabolism; Signaling by Interleukins; Synthesis of PIPs at the plasma membrane
GO function: 1-phosphatidylinositol-3-kinase regulator activity (IDA)
GO process: regulation of phosphatidylinositol 3-kinase activity (IDA)
GO component: phosphatidylinositol 3-kinase complex (IEA)
Domains: PI3 kinase, P85 regulatory subunit; SH2 domain